EC 2.1.1.274: salicylate 1-O-methyltransferase (BRENDA) (part 2 of 3)
Reaction: S-adenosyl-L-methionine + salicylate = S-adenosyl-L-homocysteine + methyl salicylate

Protein in Solanum lycopersicum: studied in [Tieman 2010]; D2Y3T9 (gene BSMT) [Krol 2015]
Natural substrates and products in Solanum lycopersicum: less than 1% activity with jasmonic acid, indole-3-acetic acid and gibberellic acid 3 [Tieman 2010]; S-adenosyl-L-methionine + 4-aminosalicylate -> S-adenosyl-L-homocysteine + methyl 4-aminosalicylate (2% activity compared to salicylate) [Tieman 2010]; S-adenosyl-L-methionine + benzoate -> S-adenosyl-L-homocysteine + methyl benzoate (2% activity compared to salicylate) [Tieman 2010]; S-adenosyl-L-methionine + salicylate -> S-adenosyl-L-homocysteine + methyl salicylate (100% activity) [Tieman 2010]; S-adenosyl-L-methionine + salicylate -> S-adenosyl-L-homocysteine + methyl salicylate [Krol 2015]
Cofactors in Solanum lycopersicum: S-adenosyl-L-methionine [Krol 2015]
KM in Solanum lycopersicum: 0.0146 mM for S-adenosyl-L-methionine (in 50 mM Tris-HCl, pH 7.5, 100 mM KCl, at 25°C) [Tieman 2010]; 0.05 mM for salicylate (in 50 mM Tris-HCl, pH 7.5, 100 mM KCl, at 25°C) [Tieman 2010]
kcat in Solanum lycopersicum: 0.028 s-1 for S-adenosyl-L-methionine (in 50 mM Tris-HCl, pH 7.5, 100 mM KCl, at 25°C) [Tieman 2010]; 0.056 s-1 for salicylate (in 50 mM Tris-HCl, pH 7.5, 100 mM KCl, at 25°C) [Tieman 2010]
Function in Solanum lycopersicum: metabolism (the enzyme is critical for methyl salicylate synthesis) [Tieman 2010]; physiological function (enzyme benzoic acid/salicylic acid carboxyl methyltransferase is enzyme responsible for catalyzing salicylic acid and benzoic acid via salicylic acid to methyl salicylate, and is involved in plant defense against pathogens. The phenylalanine ammonia-lyase, not the isochorismate pathway, is the primary route for salicylic acid production in tomato) [Krol 2015]
Expression in Solanum lycopersicum: down-regulated (isoform SAMT1 expression drops off to essentially undetectable levels by the time fruits are fully ripened) [Tieman 2010]; up-regulated (methyljasmonate enhances tomato defense responses prior to pathogen challenge by including production phenolic compounds following gene expression of enzyme involved in phenolic compound production, including benzoic/salicylic acid carboxyl methyltransferase, 1.6fold upregulation of the salicylic acid methylation gene BSMT) [Krol 2015]
Source tissue in Solanum lycopersicum: bud [Tieman 2010]; flower [Tieman 2010]; fruit [Tieman 2010]; leaf [Tieman 2010, Krol 2015]; seedling [Krol 2015]
Cloning in Solanum lycopersicum: expressed in Escherichia coli BL21-AI cells [Tieman 2010]
Application in Solanum lycopersicum: priming of tomato seeds with 0.1 mM methyljasmonate before sowing enables the seedlings grown from these seeds to reduce the attack of the soil-borne fungal pathogen Fusarium oxysporum f.sp. lycopersici [Krol 2015]
Names used in Solanum lycopersicum: salicylic acid methyl transferase [Tieman 2010]; SAMT [Tieman 2010]; benzoic acid/salicylic acidcarboxyl methyltransferase [Krol 2015]; BSMT [Krol 2015]

Protein in Glycine max: studied in [Lin 2013]
Natural substrates and products in Glycine max: jasmonic acid, indole-3-acetic acid and gibberellic acid do not serve as substrates for isoform SAMT1 [Lin 2013]; S-adenosyl-L-methionine + 3-hydroxybenzoate -> S-adenosyl-L-homocysteine + methyl 3-hydroxybenzoate (1.8% activity compared to salicylate) [Lin 2013]; S-adenosyl-L-methionine + anthranilate -> ? (9.3% activity compared to salicylate) [Lin 2013]; S-adenosyl-L-methionine + benzoate -> ? (16.9% activity compared to salicylate) [Lin 2013]; S-adenosyl-L-methionine + salicylate -> S-adenosyl-L-homocysteine + methyl salicylate (highest level of specific activity with salicylate) [Lin 2013]
Metals and ions in Glycine max: K+ (2fold increase in activity in the presence of 5 mM K+) [Lin 2013]; Na+, NH4+ and Mg2+ have no effect on isoform SAMT1 activity [Lin 2013]
Inhibitors (-) in Glycine max: Ca2+ (about 65% residual activity at 5 mM) [Lin 2013]; Cu2+ (complete inhibition at 5 mM) [Lin 2013]; Fe2+ (complete inhibition at 5 mM) [Lin 2013]; Fe3+ (complete inhibition at 5 mM) [Lin 2013]; Mn2+ (about 25% residual activity at 5 mM) [Lin 2013]; Zn2+ (complete inhibition at 5 mM) [Lin 2013]
KM in Glycine max: 0.00046 mM for salicylate (in 50 mM Tris-HCl, at pH 7.5 and 25°C) [Lin 2013]
Function in Glycine max: physiological function (isoform SAM1 plays a role in soybean defence against the soybean cyst nematode Heterodera glycines. Enzyme overexpression also affects the expression of selected genes involved in salicylic acid biosynthesis and salicylic acid signal transduction) [Lin 2013]
Source tissue in Glycine max: hairy root [Lin 2013]
pH optimum in Glycine max: 7.5 [Lin 2013]
pH range in Glycine max: 7-8 (about 90% activity at pH 7.0, about 40% activity at pH 8.0) [Lin 2013]
Temperature optimum in Glycine max: 25 °C [Lin 2013]
Temperature range in Glycine max: 10-40 °C (about 80% activity at 10°C, about 90% activity at 20°C, about 78% activity at 30°C, about 70% activity at 40°C) [Lin 2013]
Cloning in Glycine max: expressed in Escherichia coli BL21(DE3) CodonPlus cells [Lin 2013]
Names used in Glycine max: salicylic acid methyltransferase [Lin 2013]; SAMT1 [Lin 2013]

Protein in Populus trichocarpa: SAMT (A9PF83) [Han 2018]
Natural substrates and products in Populus trichocarpa: S-adenosyl-L-methionine + benzoate -> methyl benzoate + S-adenosyl-L-homocysteine [Han 2018]; S-adenosyl-L-methionine + salicylate -> methyl salicylate + S-adenosyl-L-homocysteine [Han 2018]
Substrates and products in Populus trichocarpa: enzyme PtSABATH4 exhibits high enzymatic activity towards the substrate salicylate (SA) and weak activity towards benzoic acid, jasmonic acid, and farnesoic acid. PtSABATH4 does not show any activity towards indole-3-acetic acid, vanillic acid, nicotinic acid, coumalic acid, and trans-cinnamic acid. PtSABATH4 shows at least 4.3fold higher enzymatic activity towards the substrate SA. PtSABATH4 displays the highest level of catalytic activity towards SA and a relatively low level of activity towards BA. Preference for salicylic acid (SA) over benzoic acid (BA) in wild-type PtSABATH4 and preference for BA over SA in the PtSABATH4 M156H mutant [Han 2018]
Cofactors in Populus trichocarpa: S-adenosyl-L-methionine [Han 2018]
Specific activity in Populus trichocarpa: 2.95 µmol/min/mg (below, recombinant wild-type PtSABATH4 with benzoic acid, pH 7.4, 25°C) [Han 2018]; 27.96 µmol/min/mg (recombinant wild-type PtSABATH4 with salicylic acid, pH 7.4, 25°C) [Han 2018]
Function in Populus trichocarpa: evolution (the enzyme belongs to the SABATH family, phylogenetic analysis and tree, detailed overview. Twenty-eight Populus SABATH genes are divided into three classes with distinct divergences in their gene structure, expression responses to abiotic stressors and enzymatic properties of encoded proteins. Populus class I SABATH proteins convert indole-3-acetic acid (IAA) to methyl-IAA, class II SABATH proteins convert benzoic acid (BA) and salicylic acid (SA) to methyl-BA and methyl-SA, while class III SABATH proteins convert farnesoic acid (FA) to methyl-FA. For Populus class II SABATH proteins, both forward and reverse mutagenesis studies show that a single amino acid switch between PtSABATH4 and PtSABATH24 results in substrate switch. Of the Populus SABATH class II proteins, PtSABATH4 and 24 show the highest activity towards SA and BA, respectively) [Han 2018]; malfunction (for Populus class II SABATH proteins, both forward and reverse mutagenesis studies show that a single amino acid switch between PtSABATH4 and PtSABATH24 results in substrate switch. The mutation of Met156 to His results in a switch from a preference for salicylic acid (SA) over benzoic acid (BA) in wild-type PtSABATH4 to a preference for BA over SA in the M156H mutant. The mutation of His157 of PtSABATH24 (EC 2.1.1.273) to a methionine residue also results in a switch from a preference for BA over SA in wild-type PtSABATH24 to a preference for SA over BA in the H157M mutant. The PtSABATH4 mutation M314V results in decreased enzymatic activities towards both the substrates salicylic acid (SA) over benzoic acid (BA), but not in a substrate switch) [Han 2018]; metabolism (expression patterns of Populus SABATH genes under normal growth conditions and abiotic stress, overview) [Han 2018]; three-dimensional structure modeling of PtSABATH4 based on the 1M6E crystal structure. Similar to 1M6E, residues Met156 and Met314 of PtSABATH4 also create a molecular clamp that encompasses the benzyl ring of salicylate [Han 2018]
Variants in Populus trichocarpa: M156H (site-directed mutagenesis, the mutation of Met156 to His results in a switch from a preference for salicylic acid (SA) over benzoic acid (BA) in wild-type PtSABATH4 to a preference for BA over SA in the M156H mutant) [Han 2018]; M314V (site-directed mutagenesis, the mutation results in decreased enzymatic activities towards both the substrates salicylic acid (SA) over benzoic acid (BA), but not in a substrate switch) [Han 2018]
pH optimum in Populus trichocarpa: 7.4 (assay at) [Han 2018]
Temperature optimum in Populus trichocarpa: 25 °C (assay at) [Han 2018]
Cloning in Populus trichocarpa: gene SABATH4, DNA and amino acid sequence determination and analysis, sequence comparisons and phylogenetic analysis, overview, recombinant expression of His-tagged wild-type and mutant enzymes in Escherichia coli strain BL21(DE3) [Han 2018]
Purification in Populus trichocarpa: recombinant His-tagged wild-type and mutant enzymes from Escherichia coli strain BL21(DE3) by nickel affinity chromatography [Han 2018]
Names used in Populus trichocarpa: class II SABATH protein [Han 2018]; see also EC 2.1.1.273 [Han 2018]; PtSABATH4 [Han 2018]; S-adenosyl-L-methionine:salicylic acid carboxyl methyltransferase (UniProt) [Han 2018]; SABATH methyltransferase 4 (UniProt) [Han 2018]; SABATH4 [Han 2018]

Protein in Arabidopsis lyrata: Q6XMI1 [Chen 2003]
Substrates and products in Arabidopsis lyrata: enzyme is also active with benzoic acid resulting in methyl benzoate formation [Chen 2003]; in contrast to AtBSMT1 no activity with 1 mM 3-hydroxybenzoic acid [Chen 2003]; The enzyme, which is found in flowering plants, also has the activity of EC 2.1.1.273, benzoate O-methyltransferase [Chen 2003]; S-adenosyl-L-methionine + anthranilic acid -> S-adenosyl-L-homocysteine + methyl anthranilate (32% relative activity at 1 mM methyl acceptor compared to activity with benzoic acid set at 100%) [Chen 2003]; S-adenosyl-L-methionine + salicylic acid -> S-adenosyl-L-homocysteine + methyl salicylate (16% relative activity at 1 mM methyl acceptor compared to activity with benzoic acid set at 100%) [Chen 2003]
KM in Arabidopsis lyrata: 0.087 mM for S-adenosyl-L-methionine (apparent Km-value, pH 7.7, 30°C) [Chen 2003]; 0.127 mM for salicylic acid (apparent Km-value, pH 7.7, 30°C) [Chen 2003]
kcat in Arabidopsis lyrata: 0.05 s-1 for salicylic acid (pH 7.7, 30°C) [Chen 2003]
kcat/KM in Arabidopsis lyrata: 0.4 mM-1 s-1 for salicylic acid (pH 7.7, 30°C) [Chen 2003]
Source tissue in Arabidopsis lyrata: flower (AlBSMT1 transcript levels are, similarly to AtBSMT1 transcripts in Arabidopsis thaliana higher in flowers) [Chen 2003]; leaf (detectable AlBSMT1 transcript levels) [Chen 2003]
Subunits in Arabidopsis lyrata: homodimer (2 * 44000, by SDSPAGE, 2 * 43363, calculated from sequence) [Chen 2003]
Molecular weight in Arabidopsis lyrata: 43360 Da (AlBSMT1 subunit, calculated from sequence) [Chen 2003]; 43363 Da (2 * 44000, by SDSPAGE, 2 * 43363, calculated from sequence) [Chen 2003]; 44000 Da (AlBSMT1 subunit mass by SDSPAGE) [Chen 2003]; 91000 Da (AlBSMT1 holoenzyme, estimated by size exclusion chromatography) [Chen 2003]
pH optimum in Arabidopsis lyrata: 7-8 [Chen 2003]
Cloning in Arabidopsis lyrata: coding regions of AlBSMT1 ligated into pCRT7/CT-TOPO TA vector for functional expression in Escherichia coli [Chen 2003]
Purification in Arabidopsis lyrata: to near homogeneity in two steps, first using anion-exchange column diethylaminoethyl cellulose followed by Mono-Q anion-exchange chromatography [Chen 2003]
Names used in Arabidopsis lyrata: AlBSMT1 [Chen 2003]

Protein in Lilium hybrid cultivar: A0A075W3C7 (var. Yelloween, a popular OT (oriental x trumpet) hybrid, collected from the field in Xiaotangshan, Beijing, gene LiBSMT) [Wang 2015]
Natural substrates and products in Lilium hybrid cultivar: the enzyme also catalyzes the reaction of benzoic acid carboxyl methyltransferase, EC 2.1.1.273 [Wang 2015]; S-adenosyl-L-methionine + salicylate -> S-adenosyl-L-homocysteine + methyl salicylate [Wang 2015]
Cofactors in Lilium hybrid cultivar: S-adenosyl-L-methionine [Wang 2015]
Function in Lilium hybrid cultivar: evolution (the enzyme belongs to SABATH family, a class of O-methyltransferases and N-methyltransferases) [Wang 2015]; physiological function (enzyme benzoic acid/salicylic acid carboxyl methyltransferase is enzyme responsible for catalyzing benzoic acid and salicylic acid to methyl benzoate and methyl salicylate, respectively, and is involved in floral scent production from lily) [Wang 2015]
Source tissue in Lilium hybrid cultivar: flower [Wang 2015]; petal [Wang 2015]
Subunits in Lilium hybrid cultivar: x * 41050, about, sequence calculation [Wang 2015]
Molecular weight in Lilium hybrid cultivar: 41050 Da (x * 41050, about, sequence calculation) [Wang 2015]
pI in Lilium hybrid cultivar: 5.67 (sequence calculation) [Wang 2015]
Cloning in Lilium hybrid cultivar: gene LiBSMT, DNA and amino acid sequence determination and analysis, sequence comparison and phylogenetic analysis and tree, quantitative real-time PCR expression analysis, recombinant expression of N-terminally His6-tagged enzyme in Escherichia coli strain BL21(DE3) [Wang 2015]
Names used in Lilium hybrid cultivar: benzoic acid/salicylic acid carboxyl methyltransferase [Wang 2015]; BSMT [Wang 2015]; salicylic acid carboxyl methyltransferase [Wang 2015]; SAMT [Wang 2015]

Protein in Lycium chinense: A0A514TTE2 [Wang 2019]
Natural substrates and products in Lycium chinense: S-adenosyl-L-methionine + salicylate -> methyl salicylate + S-adenosyl-L-homocysteine [Wang 2019]
Cofactors in Lycium chinense: S-adenosyl-L-methionine [Wang 2019]
Function in Lycium chinense: malfunction (overexpression of LcSAMT gene markedly enhances the methylsalicylate (MeSA) content and reduces the accumulation of salicylate (SA) in transgenic tobacco plants, the conversion of MeSA from SA leads to the depletion of the free SA pool. Overexpression of LcSAMT gene in tobacco significantly increases sensitivity of transgenic plants to drought stress, probably due to the decreased SA accumulation. Increased accumulation of ROS, elevated MDA levels, reduced proline contents, and lowered expression of APX, CAT and SOD genes are also observed in the LcSAMT transgenic tobacco plants under drought stress, which means that the LcSAMT-overexpressing transgenic tobacco plants have decreased resistance to oxidative stress in comparison with control plants under drought stress. LcSAMT-overexpressing transgenic tobacco plants display decreased abscisic acid (ABA) accumulation and reduced transcript expression of NtNCED1 and NtRD22 genes. Therefore, the increased sensitivity of transgenic plants overexpressing LcSAMT gene to drought stress might also act through an ABA-dependent pathway. Overexpression of LcSAMT decreases RWC, proline, chlorophyll content, and the photosynthetic capacity, and increases MDA content of transgenic Nicotiana tabacum plants exposed to drought stress) [Wang 2019]; analysis of molecular mechanism of LcSAMT gene [Wang 2019]; physiological function (salicylic acid (SA) is a phenolic compound involved in plant growth and development. Salicylic acid carboxyl methyltransferase (SAMT) can catalyze the methylation of SA with S-adenosyl-L-methionine as the methyl donor to form methyl salicylate (MeSA). Recombinant salicylic acid carboxyl methyltransferase-like gene LcSAMT from Lycium chinense negatively regulates the drought response in transgenic tobacco. Enzyme LcSAMT regulates the expression of stress-related genes in transgenic Nicotiana tabacum plants exposed to drought stress) [Wang 2019]
Expression in Lycium chinense: up-regulated (expression of LcSAMT gene is observed to be elevated in Lycium chinense under drought stress treatment, PEG 6000 treatment transiently induces the enzyme peaking after 12 h) [Wang 2019]
Source tissue in Lycium chinense: leaf (high expression level) [Wang 2019]; root (low expression level) [Wang 2019]; stem (moderate expression level) [Wang 2019]
Subunits in Lycium chinense: x * 39930, sequence calculation, x * 40000, recombinant His-tagged enzyme, SDS-PAGE [Wang 2019]
pI in Lycium chinense: 5.13 (sequence calculation) [Wang 2019]
Cloning in Lycium chinense: gene SAMT, DNA and amino acid sequence determination and analysis, sequence comparisons and phylogenetic tree, functional recombinant expression in Escherichia coli, and functional recombinant expression in transgenic Nicotiana tabacum plants via Agrobacterium tunefaciens strain EHA105 transfection method, overexpression of LcSAMT gene markedly enhances the methylsalicylate content and reduces the accumulation of salicylate in transgenic tobacco plants [Wang 2019]
Names used in Lycium chinense: LcSAMT [Wang 2019]; salicylic acid carboxyl methyltransferase-like [Wang 2019]; SAMT [Wang 2019]

Protein in Camellia sinensis: A0A167V6N5 [Deng 2017]
Natural substrates and products in Camellia sinensis: S-adenosyl-L-methionine + salicylate -> methyl salicylate + S-adenosyl-L-homocysteine [Deng 2017]
Substrates and products in Camellia sinensis: substrate specificity of recombinant enzyme, overview [Deng 2017]
Cofactors in Camellia sinensis: S-adenosyl-L-methionine [Deng 2017]
KM in Camellia sinensis: kinetics [Deng 2017]
Function in Camellia sinensis: physiological function (salicylic acid carboxyl methyltransferase activity from Camellia sinensis provides the aroma compound methyl salicylate (MeSA) during the withering process of white tea. During the withering process for white tea producing, MeSA is generated by salicylic acid carboxyl methyltransferase (SAMT) with salicylic acid (SA), and the specific floral scent is formed) [Deng 2017]
Localisation in Camellia sinensis: chloroplast [Deng 2017]
Source tissue in Camellia sinensis: leaf [Deng 2017]; the CsSAMT gene expression profiles are quite different in tea organs [Deng 2017]
pH optimum in Camellia sinensis: 7.5 [Deng 2017]
Temperature optimum in Camellia sinensis: 30 °C [Deng 2017]
Temperature range in Camellia sinensis: 10-40 °C (over 50% of maximal activity within this range) [Deng 2017]
Cloning in Camellia sinensis: gene SAMT, sequence comparisons, regulatory elements in the cloned CsSAMT promoter sequence, real-time quantitative PCR enzyme expression analysis, recombinant expression in Escherichia coli and in Saccharomyces cerevisiae [Deng 2017]
Purification in Camellia sinensis: recombinant enzyme CsSAMT from Escherichia coli and from Saccharomyces cerevisiae [Deng 2017]
Names used in Camellia sinensis: CsSAMT [Deng 2017]; salicylic acid carboxyl methyltransferase [Deng 2017]

Protein in Brassica oleracea var. capitata: studied in [Manoharan 2016]
Natural substrates and products in Brassica oleracea var. capitata: S-adenosyl-L-methionine + benzoate -> methyl benzoate + S-adenosyl-L-homocysteine [Manoharan 2016]; S-adenosyl-L-methionine + salicylate -> methyl salicylate + S-adenosyl-L-homocysteine [Manoharan 2016]
Cofactors in Brassica oleracea var. capitata: S-adenosyl-L-methionine [Manoharan 2016]
Function in Brassica oleracea var. capitata: metabolism (the expression and activities of MeSA esterase (MES), benzoic acid/SA methyltransferase (BSMT) and starch synthase (SS 1) are presumed to be involved in the defense response and monitored. Specifically, BoMES2, BoMES4_2, BoMES9 genes might be involved in the esterase activity to form free salicylate, supporting their defense activity during fungal infection. Another gene potentially involved in the esterase activity during clubroot development is BoMES9_1. Analysis of protein interaction network, overview. BoBSMT1 shows interaction with UGT74F2 and DIR1, which can play positive regulatory roles in glucosyltransferase and SAR signaling respectively) [Manoharan 2016]; differences in susceptibility to Plasmodiophora brassicae are characterized based on presence or absence of root galls in the two lines of Brassica oleracea [Manoharan 2016]; physiological function (Brassica oleracea var. capitata production is severely affected by clubroot disease caused by the soil-borne plant pathogen Plasmodiophora brassicae. During clubroot development, methyl salicylate (MeSA) is biosynthesized from salicylic acid (SA) by salicylate methyltransferase. Methyl salicylate esterase (MES) plays a major role in the conversion of MeSA back into free SA. Analysis of the interrelationship between MES and salicylate methytransferases during clubroot development, overview) [Manoharan 2016]
Expression in Brassica oleracea var. capitata: up-regulated (upregulated expression of salicylic acid-related genes in Brassica oleracea var. capitata during Plasmodiophora brassicae infection) [Manoharan 2016]
Source tissue in Brassica oleracea var. capitata: susceptible and resistant lines of Brassica oleracea are inoculated with Plasmodiophora brassicae at the root and hypocotyl parts [Manoharan 2016]
Cloning in Brassica oleracea var. capitata: gene BSMT, real-time PCR enzyme expression analysis in Plasmodiophora brassicae-infected Brassica oleracea lines [Manoharan 2016]
Names used in Brassica oleracea var. capitata: benzoic acid/SA methyltransferase [Manoharan 2016]; benzoic acid/salicylic acid methyltransferase [Manoharan 2016]; BSMT [Manoharan 2016]; BSMT1 [Manoharan 2016]; see also EC 2.1.1.273 [Manoharan 2016]

Protein in Picea abies: studied in [Chaiprasongsuk 2018]
Natural substrates and products in Picea abies: S-adenosyl-L-methionine + benzoate -> methyl benzoate + S-adenosyl-L-homocysteine [Chaiprasongsuk 2018]; S-adenosyl-L-methionine + salicylate -> methyl salicylate + S-adenosyl-L-homocysteine [Chaiprasongsuk 2018]
Substrates and products in Picea abies: isozyme PaSABATH2 has the highest level of specific activity with salicylic acid and is designated as PaSAMT (EC 2.1.1.274). For comparison, PaSAMT is also assayed with two compounds of similar structure benzoic acid and anthranilic acid (cf. EC 2.1.1.273). While PaSAMT has no activity with anthranilic acid, its activity with benzoic acid is approximately 8% of that with salicylic acid. Radiochemical assay method [Chaiprasongsuk 2018]; S-adenosyl-L-methionine + benzoate -> methyl benzoate + S-adenosyl-L-homocysteine (8% activity compared to salicylate) [Chaiprasongsuk 2018]; S-adenosyl-L-methionine + salicylate -> methyl salicylate + S-adenosyl-L-homocysteine (best substrate) [Chaiprasongsuk 2018]
Cofactors in Picea abies: S-adenosyl-L-methionine [Chaiprasongsuk 2018]
Function in Picea abies: evolution (the enzyme belongs to the protein family of SABATH methyltransferases, ten genes encode isozymes PaSABATH1-10. Five of the PaSABATH isozymes (PaSABATH3, PaSABATH6, PaSABATH7, PaSABATH8, and PaSABATH9) do not show activity with any of the four substrates, i.e. indole-3-acetic acid, jasmonic acid, giberellic acid A3, and salicylic acid, the other five of the PaSABATHs each show activity with one or more of the four substrates. PaSABATH1 has the highest level of specific activity with indole-3-acetic acid and is renamed as PaIAMT (EC 2.1.1.275). PaSABATH2 has the highest level of specific activity with salicylic acid and is designated as PaSAMT (EC 2.1.1.274). For comparison, PaSAMT is also assayed with two compounds of similar structure benzoic acid and anthranilic acid (cf. EC 2.1.1.273). While PaSAMT has no activity with anthranilic acid, its activity with benzoic acid is approximately 8% of that with salicylic acid. PaSABATH4, PaSABATH5 and PaSABATH10 show the highest level of specific activity with jasmonic acid and are renamed PaJAMT1, PaJAMT2, and PaJAMT3, respectively (EC 2.1.1.141). Their products are confirmed to be methyljasmonate) [Chaiprasongsuk 2018]; metabolism (indole-3-acetic acid (IAA), gibberellins (GAs), salicylic acid (SA) and jasmonic acid (JA) exist in methyl ester forms in plants in addition to their free acid forms. The enzymes catalyze methylation of these carboxylic acid phytohormones occurs in form of ten isozymes, PaSABATH1-10) [Chaiprasongsuk 2018]
Source tissue in Picea abies: cone [Chaiprasongsuk 2018]; mixed tissues including needles, stems, and young male cones and female cones are collected from a mature Norway spruce (Picea abies) tree grown on the campus of the University of Tennessee, Knoxville, TN with a GPS coordinates of 35.948 and -83.942 [Chaiprasongsuk 2018]; needle [Chaiprasongsuk 2018]
Cloning in Picea abies: genes PsSABATH2, DNA and amino acid sequence determination and analysis, sequence comparisons, genetic organization and localization of SABATH genes PsSABATH1-10 in the genome of Picea abies, overview. Sequence similarities among PaSABATHs range from 49% to 91%. Most PaSABATH genes have three introns with the exception of PaSABATH4, PaSABATH5 and PaSABATH10, each of which contains two introns. Phylogenetic analysis and tree [Chaiprasongsuk 2018]
Names used in Picea abies: PaSABATH2 [Chaiprasongsuk 2018]; PaSAMT [Chaiprasongsuk 2018]

Protein in Jasminum sambac: A0A0A1E7P5 [Bera 2017]
Natural substrates and products in Jasminum sambac: S-adenosyl-L-methionine + salicylate -> methyl salicylate + S-adenosyl-L-homocysteine [Bera 2017]
Substrates and products in Jasminum sambac: GC-MS product identification [Bera 2017]
Cofactors in Jasminum sambac: S-adenosyl-L-methionine [Bera 2017]
Function in Jasminum sambac: metabolism (the enzyme is involved in the secondary metabolic pathways leading to the formation of scent volatiles in Jasminum sambac flower, overview. Developmental pattern of emission of sent volatiles in Jasminum sambac flower on a time-course basis, and concentrations of the above benzenoids and terpenes in the flowers with respect to spatial and temporal regulation) [Bera 2017]; physiological function (the enzyme is involved in enzymatic production and emission of floral scent volatiles in Jasminum sambac) [Bera 2017]
Source tissue in Jasminum sambac: flower (flower buds (8 h before flower opening; 12 p.m.) already possesses substantial SAMT enzymatic activity (approximately 22% of peak level). Maximal SAMT activity is observed inmature flower buds i.e. 4 h before petal opening (4 p.m.). After petal opening, the level of activity of SAMT starts declining, and it is almost 78% less than the peak level. SAMT activity in petals again reaches to the second peak level after 8 h of petal opening) [Bera 2017]; flower bud (flower buds (8 h before flower opening; 12 p.m.) already possesses substantial SAMT enzymatic activity (approximately 22% of peak level). Maximal SAMT activity is observed inmature flower buds i.e., 4 h before petal opening (4 p.m.). After petal opening, the level of activity of SAMT starts declining, and it is almost 78% less than the peak level. SAMT activity in petals again reaches to the second peak level after 8 h of petal opening) [Bera 2017]; petal [Bera 2017]
pH optimum in Jasminum sambac: 7.5 (assay at) [Bera 2017]
Temperature optimum in Jasminum sambac: 30 °C (assay at) [Bera 2017]
Names used in Jasminum sambac: S-adenosyl-l-methionine: salicylic acid carboxyl methyl-transferase [Bera 2017]; salicylicacid carboxyl methyl transferase [Bera 2017]; SAMT [Bera 2017]

Protein in Atropa belladonna: studied in [Kwon 2009]
Natural substrates and products in Atropa belladonna: S-adenosyl-L-methionine + salicylate -> S-adenosyl-L-homocysteine + methyl salicylate [Kwon 2009]
Function in Atropa belladonna: physiological function (isoform SAMT1 may play a dual regulation role of distinct signaling in Atropa belladonna plants, namely the signaling pathway of the SA-dependent response, and also a jasmonic acid dependent response in local regions) [Kwon 2009]
Expression in Atropa belladonna: up-regulated (physical wounding and 1 mM methyl jasmonate as well as biotic and abiotic stresses (infection with Pseudomonas syringae pv. tabaci or treatment with 1 mM salicylic acid and 1,2-benzisothiazole-1,1-dioxide) induce isoform SAMT1 expression) [Kwon 2009]
Source tissue in Atropa belladonna: leaf [Kwon 2009]; root [Kwon 2009]; stem [Kwon 2009]
Names used in Atropa belladonna: S-adenosyl-L-methionine: salicylic acid carboxyl methyltransferase [Kwon 2009]; SAMT1 [Kwon 2009]

References:
[Chen 2003] Chen, F.; D'Auria, J.C.; Tholl, D.; Ross, J.R.; Gershenzon, J.; Noel, J.P.; Pichersky, E. An Arabidopsis thaliana gene for methylsalicylate biosynthesis, identified by a biochemical genomics approach, has a role in defense (2003), Plant J., 36, 577-588.
[Lin 2013] Lin, J.; Mazarei, M.; Zhao, N.; Zhu, J.J.; Zhuang, X.; Liu, W.; Pantalone, V.R.; Arelli, P.R.; Stewart, C.N.; Chen, F. Overexpression of a soybean salicylic acid methyltransferase gene confers resistance to soybean cyst nematode (2013), Plant Biotechnol. J., 11, 1135-1145.
[Kwon 2009] Kwon, S.; Hamada, K.; Matsuyama, A.; Yasuda, M.; Nakashita, H.; Yamakawa, T. Biotic and abiotic stresses induce AbSAMT1, encoding S-adenosyl-L-methionine: salicylic acid carboxyl methyltransferase, in Atropa belladonna (2009), Plant Biotechnol., 26, 207-215.
[Tieman 2010] Tieman, D.; Zeigler, M.; Schmelz, E.; Taylor, M.G.; Rushing, S.; Jones, J.B.; Klee, H.J. Functional analysis of a tomato salicylic acid methyl transferase and its role in synthesis of the flavor volatile methyl salicylate (2010), Plant J., 62, 113-123.
[Wang 2015] Wang, H.; Sun, M.; Li, L.L.; Xie, X.H.; Zhang, Q.X. Cloning and characterization of a benzoic acid/salicylic acid carboxyl methyltransferase gene involved in floral scent production from lily (Lilium Yelloween) (2015), Genet. Mol. Res., 14, 14510-14521.
[Krol 2015] Krol, P.; Igielski, R.; Pollmann, S.; Kepczynska, E. Priming of seeds with methyl jasmonate induced resistance to hemi-biotroph Fusarium oxysporum f.sp. lycopersici in tomato via 12-oxo-phytodienoic acid, salicylic acid, and flavonol accumulation (2015), J. Plant Physiol., 179, 122-132.
[Bera 2017] Bera, P.; Mukherjee, C.; Mitra, A. Enzymatic production and emission of floral scent volatiles in Jasminum sambac (2017), Plant Sci., 256, 25-38 .
[Wang 2019] Wang, G.; Li, Q.; Wang, C.; Jin, C.; Ji, J.; Guan, C. A salicylic acid carboxyl methyltransferase-like gene LcSAMT from Lycium chinense, negatively regulates the drought response in transgenic tobacco (2019), Environ. Exp. Bot., 167, 103833 .
[Manoharan 2016] Manoharan, R.K.; Shanmugam, A.; Hwang, I.; Park, J.I.; Nou, I.S. Expression of salicylic acid-related genes in Brassica oleracea var. capitata during Plasmodiophora brassicae infection (2016), Genome, 59, 379-391 .
[Deng 2017] Deng, W.W.; Wang, R.; Yang, T.; Jiang, L.; Zhang, Z.Z. Functional characterization of salicylic acid carboxyl methyltransferase from Camellia sinensis, providing the aroma compound of methyl salicylate during the withering process of white tea (2017), J. Agric. Food Chem., 65, 11036-11045 .
[Chaiprasongsuk 2018] Chaiprasongsuk, M.; Zhang, C.; Qian, P.; Chen, X.; Li, G.; Trigiano, R.N.; Guo, H.; Chen, F. Biochemical characterization in Norway spruce (Picea abies) of SABATH methyltransferases that methylate phytohormones (2018), Phytochemistry, 149, 146-154 .
[Han 2018] Han, X.; Yang, Q.; Liu, Y.; Yang, Z.; Wang, X.; Zeng, Q.; Yang, H. Evolution and function of the Populus SABATH family reveal that a single amino acid change results in a substrate switch (2018), Plant Cell Physiol., 59, 392-403 .